Hexachlorocyclohexane
Ursus maritimus, Comparative Toxicogenomics Database, MeSH D001556

Hexachlorocyclohexane results in increased activity of protein:
- NR1I2 (PMID 25680588)
